VPS51 (Homo sapiens): relations recorded in Comparative Toxicogenomics Database

VPS51 is affected by 3,3',5,5'-tetrabromobisphenol A [PMID 31675489]; aflatoxin B1 [PMID 27153756]; bisphenol A [PMID 31675489]; cadmium atom [PMID 35301059]; disodium selenite [PMID 18175754]; doxorubicin [PMID 29803840]; ivermectin [PMID 32959892]; valproic acid [PMID 29154799].